Cushing syndrome
KEGG network variation map nt06360, Homo sapiens
Category: Disease view; Endocrine and metabolic disease

Members
- CRHR-PKA-ACTH signaling pathway (N00324): CRH -> CRHR -> GNAS -> ADCY -> cAMP -> PKA -> CREB -> ACTH
- Mutation-inactivated RASD1 to CRHR-PKA-ACTH signaling pathway (N00325): RASD1* // GNAI // ADCY -> cAMP -> PKA -> CREB -> ACTH
- Mutation-activated GNAS to CRHR-PKA-ACTH signaling pathway (N00326): GNAS* -> ADCY -> cAMP -> PKA -> CREB -> ACTH
- Mutation-inactivated PRKAR1A to CRHR-PKA-ACTH signaling pathway (N00327): CRH -> CRHR -> GNAS -> ADCY -> cAMP -> (PRKAR1A*+PRKACA) -> CREB -> ACTH
- ACTH-cortisol signaling pathway (N00297): ACTH -> (MC2R+MRAP) -> GNAS -> ADCY -> cAMP -> PKA -> (NR5A1,NR4A1,SP1,PBX1,CREB) => (STAR,CYP11B1) -> Cortisol
- Mutation-activated GNAS to ACTH-cortisol signaling pathway (N00321): GNAS* -> ADCY -> cAMP -> PKA -> (NR5A1,NR4A1,SP1,PBX1,CREB) => (STAR,CYP11B1) -> Cortisol
- Mutation-inactivated PDE11A/PDE8B to ACTH-cortisol signaling pathway (N00323): (PDE11A*,PDE8B*) // cAMP -> (PRKAR1A+PRKACA) -> (NR5A1,NR4A1,SP1,PBX1,CREB) => (STAR,CYP11B1) -> Cortisol
- Mutation-activated PRKACA to ACTH-cortisol signaling pathway (N00320): PRKACA* -> (NR5A1,NR4A1,SP1,PBX1,CREB) => (STAR,CYP11B1) -> Cortisol
- Mutation-inactivated PRKAR1A to ACTH-cortisol signaling pathway (N00322): (PRKAR1A*+PRKACA) -> (NR5A1,NR4A1,SP1,PBX1,CREB) => (STAR,CYP11B1) -> Cortisol
- EGFR-ERK-ACTH signaling pathway (N00318): EGFR -> ERK1/2 -> ACTH
- Mutation-activated USP8 to EGFR-ERK-ACTH signaling pathway (N00319): USP8* -> EGFR -> ERK1/2 -> ACTH
- AhR signaling pathway (N00317): KA -> (AHR+ARNT) => (IL6,IL22,PTGS2,VEGFA,CYP1A1,CYP1B1)
- Mutation-inactivated AIP to AhR-mediated transcription (N00315): AIP* // AHR
- Mutation-inactivated MEN1 to transcription (N00290): (MEN1*+KMT2A) // (CDKN1B,CDKN2C)
- Mutation-inactivated CDKN1B to p27-cell cycle G1/S (N00316): CDKN1B* // (CCNE+CDK2) -> RB1 // E2F

Diseases
- Cushing syndrome (H01431)

Cross-references
- PATH: hsa04934
